mc1r (ZFIN:ZDB-GENE-030502-1)
Organism: Danio rerio
Type: Gene Ontology causal activity model

Annotated activities:
- mc1r has protein binding; input mrap2a [physical interaction: PMID 24709359]
- mc1r has protein binding; input mrap2b [physical interaction: PMID 24709359]
Other statements:
- mc1r (located in plasma membrane) [direct assay: PMID 24709359]